Relations of Homo sapiens MIPEPP3 in Comparative Toxicogenomics Database, through Pathway Commons

MIPEPP3 is affected by methylmercury chloride [PMID 28001369]; paracetamol [PMID 29067470]; valproic acid [PMID 24935251, 28001369].